Left side:
- a 2-acyl-sn-glycero-3-phosphoethanolamine [2-acyl-sn-glycero-3-phosphoethanolamine zwitterion]: CHEBI:65213; formula C6H13NO7PR, charge 0; SMILES *C(=O)O[C@H](CO)COP(=O)([O-])OCC[NH3+]
- hexadecanoyl-CoA [palmitoyl-CoA(4−)]: CHEBI:57379; formula C37H62N7O17P3S, charge -4; SMILES CCCCCCCCCCCCCCCC(=O)SCCNC(=O)CCNC(=O)[C@H](O)C(C)(C)COP(=O)([O-])OP(=O)([O-])OC[C@H]1O[C@@H](n2cnc3c(N)ncnc32)[C@H](O)[C@@H]1OP(=O)([O-])[O-]
Right side:
- 1-hexadecanoyl-2-acyl-sn-glycero-3-phosphoethanolamine [1-palmitoyl-2-acyl-sn-glycero-3-phosphoethanolamine zwitterion]: CHEBI:77370; formula C22H43NO8PR, charge 0; SMILES *C(=O)O[C@H](COC(=O)CCCCCCCCCCCCCCC)COP(=O)([O-])OCC[NH3+]
- CoA [coenzyme A(4−)]: CHEBI:57287; formula C21H32N7O16P3S, charge -4; SMILES CC(C)(COP(=O)([O-])OP(=O)([O-])OC[C@H]1O[C@@H](n2cnc3c(N)ncnc32)[C@H](O)[C@@H]1OP(=O)([O-])[O-])[C@@H](O)C(=O)NCCC(=O)NCCS
Reaction SMILES (left to right): *C(=O)O[C@H](CO)COP(=O)([O-])OCC[NH3+].CCCCCCCCCCCCCCCC(=O)SCCNC(=O)CCNC(=O)[C@H](O)C(C)(C)COP(=O)([O-])OP(=O)([O-])OC[C@H]1O[C@@H](N2C=NC3=C2N=CN=C3N)[C@H](O)[C@@H]1OP(=O)([O-])[O-]>>*C(=O)O[C@H](COC(=O)CCCCCCCCCCCCCCC)COP(=O)([O-])OCC[NH3+].CC(C)(COP(=O)([O-])OP(=O)([O-])OC[C@H]1O[C@@H](N2C=NC3=C2N=CN=C3N)[C@H](O)[C@@H]1OP(=O)([O-])[O-])[C@@H](O)C(=O)NCCC(=O)NCCS
Status: approved, chemically balanced.

Enzymes curated in Swiss-Prot (2 proteins, 2 organisms):
- Mus musculus (Mouse): Lpgat1, Acyl-CoA:lysophosphatidylglycerol acyltransferase 1 (Q91YX5; physiological direction left-to-right; experimental; PMID:35131264)
- Homo sapiens (Human): LPGAT1, Acyl-CoA:lysophosphatidylglycerol acyltransferase 1 (Q92604; physiological direction left-to-right; by similarity)

Literature: PMID:35131264

These participants make up RHEA:70595: a 2-acyl-sn-glycero-3-phosphoethanolamine + hexadecanoyl-CoA = 1-hexadecanoyl-2-acyl-sn-glycero-3-phosphoethanolamine + CoA
Specific form of: a 2-acyl-sn-glycero-3-phosphoethanolamine + a fatty acyl-CoA = a 1,2-diacyl-sn-glycero-3-phosphoethanolamine + CoA (RHEA:70599)
General form of 1 reaction(s):
- 2-(9Z-octadecenoyl)-sn-glycero-3-phosphoethanolamine + hexadecanoyl-CoA = 1-hexadecanoyl-2-(9Z-octadecenoyl)-sn-glycero-3-phosphoethanolamine + CoA (RHEA:70591)
